GINsim logical model, repository sybila/biodivine-boolean-models: Tdev_2oct2019 (part 2 of 2)

- pTa: levels 0-1. - IL-7: FL LSK, in vitro T cell culture + IL7 drop, mRNA analysis, Ikawa, T. et al. An essential developmental checkpoint for production of the T cell lineage. Science 329, 93–6 (2010).  -Bcl11b: FL LSK; Bcl11b OE, in vitro T-cell culture, mRNA analysis. Ikawa, T. et al. An essential developmental checkpoint for production of the T cell lineage. Science 329, 93–6 (2010).  -Gata 3: Bcl2-transgenic thymocytes, Gata3 OE and culture with OP9 stromal cells or OP9-DL1 (to assess Gata3 Notch-dep and indep functions), mRNA analysis, Taghon, T., Yui, M. a & Rothenberg, E. V. Mast cell lineage diversion
- TCRb: levels 0-1. - Gata3: p5424 T-cell line; measurement of TCR-beta enhancer activity (wt/mut GATA binding site). Yang, X. O., Doty, R. T., Hicks, J. S. & Willerford, D. M. Regulation of T-cell receptor D beta 1 promoter by KLF5 through reiterated GC-rich motifs. Blood 101, 4492–9 (2003).  -Ets1: p19 cell line; Ets1 OE + analysis of TCRbeta enhancer activity. Kim, W. Y. et al. Mutual activation of Ets-1 and AML1 DNA binding by direct interaction of their autoinhibitory domains. EMBO J. 18, 1609–20 (1999).  -Runx1: p19 cell line; Runx1 OE + analysis of TCR beta enhancer activity. Kim, W. Y. et al. Mutual activ
- Rag1: levels 0-1. - GFi1: zebrafish embryos; Gfi1KD, in situ RNA hybridization. Wei, W. et al. Gfi1.1 regulates hematopoietic lineage differentiation during zebrafish embryogenesis. Cell Res. 18, 677–85 (2008).  -Gata 3: Bcl2-transgenic thymocytes, Gata3 OE and culture with OP9 stromal cells or OP9 transfected with DL1 (to assess Gata3 Notch-dep and indep functions), mRNA analysis, Taghon, T., Yui, M. a & Rothenberg, E. V. Mast cell lineage diversion of T lineage precursors by the essential T cell transcription factor GATA-3. Nat. Immunol. 8, 845–55 (2007).  -Delta: Bcl2 transgenic thymocytes; in vitro culture
- CD3e: levels 0-1. - Bcl11b: Bcl11b-/-  FL LSK, Bcl11b OE and subsequent in vitro diff into T cells (DLL4-IL7 medium), mRNA analysis, Ikawa, T. et al. An essential developmental checkpoint for production of the T cell lineage. Science 329, 93–6 (2010).  - Notch signalling: Bcl2-transgenic thymocytes, Gata3 OE and culture with OP9 stromal cells or OP9 transfected with DL1 (to assess Gata3 Notch-dep and indep functions), mRNA analysis, Taghon, T., Yui, M. a & Rothenberg, E. V. Mast cell lineage diversion of T lineage precursors by the essential T cell transcription factor GATA-3. Nat. Immunol. 8, 845–55 (2007).  -
- CD3g: levels 0-1. - Delta: Bcl2-transgenic thymocytes, Gata3 OE and culture with OP9 stromal cells or OP9 transfected with DL1 (to assess Gata3 Notch-dep and indep functions), mRNA analysis, Taghon, T., Yui, M. a & Rothenberg, E. V. Mast cell lineage diversion of T lineage precursors by the essential T cell transcription factor GATA-3. Nat. Immunol. 8, 845–55 (2007).  -Pu.1: Thy1+ fetal thymocytes; PU.1 OE + mRNA expression analysis. Franco, C. B. et al. Notch/Delta signaling constrains reengineering of pro-T cells by PU.1. Proc. Natl. Acad. Sci. U. S. A. 103, 11993–8 (2006).  -Notch1: LSK BM progenitors; Notch
- Lat: levels 0-1. -Delta: Bcl2 transgenic thymocytes; in vitro culture (+/- DL1), mRNA expression analysis. Taghon, T., Yui, M. a & Rothenberg, E. V. Mast cell lineage diversion of T lineage precursors by the essential T cell transcription factor GATA-3. Nat. Immunol. 8, 845–55 (2007).  -Pu.1: Thy1+ fetal thymocytes; PU.1 OE + mRNA expression analysis. Franco, C. B. et al. Notch/Delta signaling constrains reengineering of pro-T cells by PU.1. Proc. Natl. Acad. Sci. U. S. A. 103, 11993–8 (2006).  -E2A: E2A-/- Lin BM cells (cultured with S17 stromal cells and 4-hydroxytamoxifen (4-OHT) to activate the E47ER fusio
- Zap70: levels 0-1. -Pu.1: Thy1+ fetal thymocytes; PU.1 OE + mRNA expression analysis. Franco, C. B. et al. Notch/Delta signaling constrains reengineering of pro-T cells by PU.1. Proc. Natl. Acad. Sci. U. S. A. 103, 11993–8 (2006).  -E2A: Rag2-/- (DN3) and Rag2 -/- with anti-CD3e Ab (DN4) thymocytes; ChIP-seq. Miyazaki M. et al. The opposing roles of E2A and Id3 that orchestrate and enforce the naïve T cell fate. Nat Immun 12, 10, 992-1001 (2012).  -Bcl11b: Bcl11b KO DN2a and DN2b; mRNA expression analysis. Li, L. et al. An Early T Cell Lineage Commitment Checkpoint Dependent on the Transcription Factor Bcl11b. S
- Hes1: levels 0-1. -Delta: FL Lin-Kit+ cells; in vitro culture (+/-DL1) + mRNA expression analysis. Taghon, T. N., David, E.-S., Zúñiga-Pflücker, J. C. & Rothenberg, E. V. Delayed, asynchronous, and reversible T-lineage specification induced by Notch/Delta signaling. Genes Dev. 19, 965–78 (2005).  -Pu.1: Thy1+ fetal thymocytes; PU.1 OE + mRNA expression analysis. Franco, C. B. et al. Notch/Delta signaling constrains reengineering of pro-T cells by PU.1. Proc. Natl. Acad. Sci. U. S. A. 103, 11993–8 (2006).    -E2A (E47): E2A-/- Lin BM cells (cultured with S17 stromal cells and 4-hydroxytamoxifen (4-OHT) to activa
- Notch_gene: levels 0-2. -Nrarp: AKR1010 T-cell line; Nrarp OE + mRNA expression analysis of Notch responsive genes. Yun, T. J. & Bevan, M. J. Notch-regulated ankyrin-repeat protein inhibits Notch1 signaling: multiple Notch1 signaling pathways involved in T cell development. J. Immunol. 170, 5834–41 (2003). https://www.ncbi.nlm.nih.gov/pubmed/12794108  - NTC: Rag2-/- thymocytes, NIH-3T3 cell line. ChIP using CSL Ab, analysis of Notch1 reporter construct. Yashiro-Ohtani, Y. et al. Pre-TCR signaling inactivates Notch1 transcription by antagonizing E2A. Genes Dev. 23, 1665–76 (2009).  -E2A: E2a-/- LMPP, mRNA expression p
- NTC: levels 0-1. Enforced expression of Deltex1 in hematopoietic progenitors results in B cell development at the expense of T cell development in fetal thymic organ culture and in vivo. Consistent with these effects, Deltex1 antagonizes Notch1 signaling in transcriptional reporter assays by inhibiting coactivator recruitment [2].
- Notch1_rec: levels 0-1
- IL7Ra_gene: levels 0-1. -E2A:   E47: E2A-/- Lin BM cells (cultured with S17 stromal cells and 4-hydroxytamoxifen (4-OHT) to activate the E47ER fusion protein), mRNA expression analysis. Ikawa, T., Kawamoto, H., Goldrath, A. W. & Murre, C. E proteins and Notch signaling cooperate to promote T cell lineage specification and commitment. J. Exp. Med. 203, 1329–42 (2006).  E2A: E2A-/- LMPP, mRNA expression analysis. Dias, S., Månsson, R., Gurbuxani, S., Sigvardsson, M. & Kee, L. NIH Public Access. 29, 217–227 (2009).   -Gata3: Bcl2-transgenic thymocytes, Gata3 OE and culture with OP9 stromal cells or OP9-DL1 (to assess Ga
- IL7Ra_act: levels 0-1
- Stat5: levels 0-1
- CD45: levels 0-1
- CD44: levels 0-1
- Deltex: levels 0-1. - Gata3: adult DN1 thymocytes; Gata3 OE, mRNA expression analysis. Wang, H.-C., Perry, S. S. & Sun, X.-H. Id1 attenuates Notch signaling and impairs T-cell commitment by elevating Deltex1 expression. Mol. Cell. Biol. 29, 4640–52 (2009).  -Delta: FL Lin-Kit+ cells; in vitro culture (+/- DL1), mRNA expression analysis. Taghon, T. N., David, E.-S., Zúñiga-Pflücker, J. C. & Rothenberg, E. V. Delayed, asynchronous, and reversible T-lineage specification induced by Notch/Delta signaling. Genes Dev. 19, 965–78 (2005).  Thy1+ fetal thymocytes; in vitro culture (+/- DL1), mRNA expression analysis. Fran
- Nrarp: levels 0-1. -Notch: AKR1010 T-cell line, Notch IC OE + mRNA expression analysis. Krebs, L. T., Deftos, M. L., Bevan, M. J. & Gridley, T. The Nrarp gene encodes an ankyrin-repeat protein that is transcriptionally regulated by the notch signaling pathway. Dev. Biol. 238, 110–9 (2001).  293T cells; Notch IC OE + analysis of Nrarp promoter activity. Pirot, P., van Grunsven, L. a, Marine, J.-C., Huylebroeck, D. & Bellefroid, E. J. Direct regulation of the Nrarp gene promoter by the Notch signaling pathway. Biochem. Biophys. Res. Commun. 322, 526–34 (2004).  -PU.1  Spi1-/- DN1, DN2a, DN2b. mRNA analysis. Champh
- MCSF: levels 0-1; fixed
- IL7: levels 0-1; fixed
- Delta: levels 0-1; fixed

Logical rules
- CEBPb: level 1 if Pu1:2 and (CEBPa or CEBPb); otherwise 0
   inputs: Pu.1 (activates), CEBPb (activates), CEBPa (activates)
- CEBPa: level 1 if Pu1:2 and Runx1 and not Foxo1 and not Hes1; otherwise 0
   inputs: Pu.1 (activates), Hes1 (inhibits), Runx1 (activates), Foxo1 (inhibits)
- Id2: level 1 if Pu1 and not Bcl11b and not Gfi1 and not HEB_E2A and not EBF1; otherwise 0
   inputs: Pu.1 (activates), HEB_E2A (inhibits), Bcl11b (inhibits), EBF1 (inhibits), Gfi1 (inhibits)
- Id1: level 1 if not Gfi1; otherwise 0
   inputs: Gfi1 (inhibits)
- Id3: level 1 if (Scl or Lyl1 or Stat5) and prog_ass_Eprot and not NTC and not Pu1:1; otherwise 0
   inputs: Pu.1 (regulates), Scl (activates), Stat5 (activates), Lyl1 (activates), prog_ass_Eprot (activates), NTC (inhibits)
- Scl: level 1 if (Gata3 or Gfi1) and not Bcl11b and not HEB_E2A; otherwise 0
   inputs: HEB_E2A (inhibits), Bcl11b (inhibits), Gata3 (activates), Gfi1 (activates)
- Scl_E2A: level 1 if not HEB_E2A and Scl and E2A_protein; otherwise 0
   inputs: Scl (activates), HEB_E2A (inhibits), E2A_protein (activates)
- Lmo2: level 1 if Gfi1 and Pu1:2 and not HEB_E2A; otherwise 0
   inputs: Pu.1 (activates), HEB_E2A (inhibits), Gfi1 (activates)
- Gfi1b: level 1 if Gata3 and NTC and HEB_E2A and not Pu1:2 and not Bcl11b; otherwise 0
   inputs: Pu.1 (inhibits), HEB_E2A (activates), Bcl11b (inhibits), Gata3 (activates), NTC (activates)
- Kit: level 1 if (Lmo2 or Scl or Stat5 or Gata3) and prog_ass_Eprot and not Bcl11b; otherwise 0
   inputs: Scl (activates), Bcl11b (inhibits), Gata3 (activates), Lmo2 (activates), Stat5 (activates), prog_ass_Eprot (activates)
- Flt3: level 1 if not Bcl11b; otherwise 0
   inputs: Bcl11b (inhibits)
- Pu.1: level 2 if Pu1 and Runx1 and MCSF and not TCF1 and not Runx1:2 and not Gata3 and not Pax5; level 1 if Pu1 and Runx1 and not (Pu1 and Runx1 and MCSF and not TCF1 and not Runx1:2 and not Gata3 and not Pax5); otherwise 0
   inputs: Pu.1 (activates), MCSF (activates), TCF1 (inhibits), Runx1 (regulates), Gata3 (inhibits), Pax5 (inhibits)
- Lyl1: level 1 if Pu1 and not NTC; otherwise 0
   inputs: Pu.1 (activates), NTC (inhibits)
- Hhex: level 1 if (Scl or Lmo2) and not Pu1:2; otherwise 0
   inputs: Pu.1 (inhibits), Scl (activates), Lmo2 (activates)
- Ikaros: level 1 if Pu1:1 and Runx1 and not Pu1:2; otherwise 0
   inputs: Pu.1 (regulates), Runx1 (activates)
- EBF1: level 1 if E2A_protein and Foxo1 and Ets1 and ((Pu1 and Stat5) or (Pax5 and EBF1)) and not (CEBPa or CEBPb) and not NTC and not Gata3; otherwise 0
   inputs: Pu.1 (activates), CEBPb (inhibits), E2A_protein (activates), Ets1 (activates), CEBPa (inhibits), Gata3 (inhibits), EBF1 (activates), Pax5 (activates), Stat5 (activates), Foxo1 (activates), NTC (inhibits)
- Pax5: level 1 if EBF1 and not CEBPa; otherwise 0
   inputs: CEBPa (inhibits), EBF1 (activates)
- Foxo1: level 1 if (E2A_protein or EBF1) and not CEBPa; otherwise 0
   inputs: E2A_protein (activates), CEBPa (inhibits), EBF1 (activates)
- Bcl11a: level 1 if Pu1:2 and not Gata3; otherwise 0
   inputs: Pu.1 (activates), Gata3 (inhibits)
- E2A_gene: level 1 if Ikaros and ((Pu1:1 and NTC) or (EBF1 and Pax5)) and not Pu1:2; otherwise 0
   inputs: Pu.1 (regulates), Ikaros (activates), EBF1 (activates), Pax5 (activates), NTC (activates)
- E2A_protein: level 1 if E2A_gene and not Id2; otherwise 0
   inputs: Id2 (inhibits), E2A_gene (activates)
- Ets1: level 1 if ((Bcl11b and Gata3) or E2A_protein) and not Pu1:2; otherwise 0
   inputs: Pu.1 (inhibits), E2A_protein (activates), Bcl11b (activates), Gata3 (activates)
- Myb: level 1 if Pu1:1 and not Pu1:2; otherwise 0
   inputs: Pu.1 (regulates)
- prog_ass_Eprot: level 1 if E2A_protein and (Lmo2 or Scl or Lyl1); otherwise 0
   inputs: Scl (activates), E2A_protein (activates), Lmo2 (activates), Lyl1 (activates)
- CD25: level 1 if NTC and Stat5 and TCF1; otherwise 0
   inputs: TCF1 (activates), Stat5 (activates), NTC (activates)
- Runx3: level 1 if prog_ass_Eprot and Scl and not Pu1; otherwise 0
   inputs: Pu.1 (inhibits), Scl (activates), prog_ass_Eprot (activates)
- Gata3: level 2 if TCF1 and NTC and not Bcl11b and not HEB_E2A and not Pu1:2 and not EBF1; level 1 if ((TCF1 and NTC) or (NTC and HEB_E2A)) and not Pu1:2 and not EBF1 and not (TCF1 and NTC and not Bcl11b and not HEB_E2A and not Pu1:2 and not EBF1); otherwise 0
   inputs: Pu.1 (inhibits), HEB_E2A (dual effect), TCF1 (activates), Bcl11b (inhibits), EBF1 (inhibits), NTC (activates)
- TCF1: level 1 if NTC and not Pu1:2 and not Gata3:2 and not EBF1; otherwise 0
   inputs: Pu.1 (inhibits), Gata3 (inhibits), EBF1 (inhibits), NTC (activates)
- HEB_gene: level 1 if NTC and Pu1:1 and not Pu1:2; otherwise 0
   inputs: Pu.1 (regulates), NTC (activates)
- HEB: level 1 if HEB_gene; otherwise 0
   inputs: HEB_gene (activates)
- HEB_E2A: level 1 if not Id2 and not Id3 and HEB and E2A_protein; otherwise 0
   inputs: E2A_protein (activates), Id3 (inhibits), Id2 (inhibits), HEB (activates)
- Bcl11b: level 1 if NTC and TCF1 and Gata3 and Runx1 and HEB_E2A and not Pu1:2; otherwise 0
   inputs: Pu.1 (inhibits), HEB_E2A (activates), TCF1 (activates), Runx1 (activates), Gata3 (activates), NTC (activates)
- Runx1: level 2 if Scl and prog_ass_Eprot and not Pu1:2; level 1 if Pu1 and not (Scl and prog_ass_Eprot and not Pu1:2); otherwise 0
   inputs: Pu.1 (regulates), Scl (activates), prog_ass_Eprot (activates)
- Lef1: level 2 if not TCF1 and NTC; level 1 if TCF1 and NTC; otherwise 0
   inputs: TCF1 (inhibits), NTC (activates)
- Gfi1: level 1 if (HEB_E2A or CEBPa) and not Pu1:2; otherwise 0
   inputs: Pu.1 (inhibits), HEB_E2A (activates), CEBPa (activates)
- pTa: level 1 if NTC and HEB_E2A and Bcl11b and not Gata3:2 and not Scl and not prog_ass_Eprot; otherwise 0
   inputs: Scl (inhibits), HEB_E2A (activates), Bcl11b (activates), Gata3 (inhibits), prog_ass_Eprot (inhibits), NTC (activates)
- TCRb: level 1 if Gata3 and Runx1 and Ets1 and HEB_E2A and Bcl11b; otherwise 0
   inputs: HEB_E2A (activates), Runx1 (activates), Ets1 (activates), Bcl11b (activates), Gata3 (activates)
- Rag1: level 1 if (Gfi1 or HEB_E2A or NTC) and not Gata3:2 and not Runx1:2 and not Pu1:2; otherwise 0
   inputs: Pu.1 (inhibits), HEB_E2A (activates), Runx1 (inhibits), Gata3 (inhibits), Gfi1 (activates), NTC (activates)
- CD3e: level 1 if (Bcl11b or NTC or HEB_E2A) and not Pu1:2; otherwise 0
   inputs: Pu.1 (inhibits), HEB_E2A (activates), Bcl11b (activates), NTC (activates)
- CD3g: level 1 if NTC and HEB_E2A and not Pu1:2; otherwise 0
   inputs: Pu.1 (inhibits), HEB_E2A (activates), NTC (activates)
- Lat: level 1 if (HEB_E2A or NTC) and not Pu1:2; otherwise 0
   inputs: Pu.1 (inhibits), HEB_E2A (activates), NTC (activates)
- Zap70: level 1 if not Pu1:2 and Bcl11b and HEB_E2A; otherwise 0
   inputs: Pu.1 (inhibits), HEB_E2A (activates), Bcl11b (activates)
- Hes1: level 1 if NTC and HEB_E2A and not Pu1:2; otherwise 0
   inputs: Pu.1 (inhibits), HEB_E2A (activates), NTC (activates)
- Notch_gene: level 2 if HEB_E2A and (Lyl1 or NTC) and not Nrarp and not Pax5; level 1 if HEB_E2A and (Lyl1 or NTC) and Nrarp and not Pax5; otherwise 0
   inputs: HEB_E2A (activates), Nrarp (inhibits), Pax5 (inhibits), Lyl1 (activates), NTC (activates)
- NTC: level 1 if not Deltex and Notch1_rec; otherwise 0
   inputs: Notch1_rec (activates), Deltex (inhibits)
   PMID 11869684
- Notch1_rec: level 1 if Delta and Notch_gene; otherwise 0
   inputs: Delta (activates), Notch_gene (activates)
- IL7Ra_gene: level 1 if Pu1 or Notch_gene; otherwise 0
   inputs: Pu.1 (activates), Notch_gene (activates)
- IL7Ra_act: level 1 if IL7Ra_gene and IL7; otherwise 0
   inputs: IL7 (activates), IL7Ra_gene (activates)
- Stat5: level 1 if IL7Ra_act; otherwise 0
   inputs: IL7Ra_act (activates)
- CD45: level 1 if Gata3:2 and Scl_E2A; otherwise 0
   inputs: Scl_E2A (activates), Gata3 (activates)
- CD44: level 1 if Pu1; otherwise 0
   inputs: Pu.1 (activates)
- Deltex: level 1 if NTC and not HEB_E2A; otherwise 0
   inputs: HEB_E2A (inhibits), NTC (activates)
- Nrarp: level 1 if NTC; otherwise 0
   inputs: NTC (activates)